A lipid-related gene of Danio rerio (LIPID MAPS Proteome Database).

Similarity: Belongs to the calycin superfamily. Fatty-acid binding protein (FABP) family.
GO function: lipid binding (IEA); transporter activity (IEA)
Domains: Calycin; Calycin-like; Cytosolic fatty-acid binding; Lipocalin/cytosolic fatty-acid binding domain

This is crabp2b, cellular retinoic acid binding protein 2, b (Danio rerio).